Ortholog: breast cancer type 1 susceptibility protein
KEGG ortholog K10605
Symbol: BRCA1
EC: 2.3.2.27

Pathways:
- Platinum drug resistance (map01524)
- Homologous recombination (map03440)
- Fanconi anemia pathway (map03460)
- Ubiquitin mediated proteolysis (map04120)
- PI3K-Akt signaling pathway (map04151)
- MicroRNAs in cancer (map05206)
- Breast cancer (map05224)

Diseases:
- Pancreatic cancer (H00019)
- Ovarian cancer (H00027)
- Breast cancer (H00031)
- Fanconi anemia (H00238)
- Fallopian tube cancer (H01554)
- Primary peritoneal carcinoma (H01665)
- Familial breast-ovarian cancer (H02531)

Functional classification:
- KEGG Orthology (KO) > Brite Hierarchies > Protein families: metabolism > Protein phosphatases and associated proteins
- KEGG Orthology (KO) > Brite Hierarchies > Protein families: genetic information processing > Ubiquitin system
- KEGG Orthology (KO) > Brite Hierarchies > Protein families: genetic information processing > Chromosome and associated proteins
- KEGG Orthology (KO) > Brite Hierarchies > Protein families: genetic information processing > DNA repair and recombination proteins
- Enzymes > 2. Transferases > 2.3  Acyltransferases > 2.3.2  Aminoacyltransferases > 2.3.2.27  RING-type E3 ubiquitin transferase
- Protein phosphatases and associated proteins > Protein serine/threonine phosphatases > Phosphoprotein phosphatases (PPPs) > Protein phosphatase-1 > PP1-interacting proteins (PIPs)
- Ubiquitin system > Ubiquitin ligases (E3) > Single Ring-finger type E3 > Other single Ring-finger type E3
- Ubiquitin system > Ubiquitin ligases (E3) > Multi subunit type E3 > BRCC complex
- Chromosome and associated proteins > Eukaryotic type > Centrosome formation proteins > Centrosome duplication proteins > Regulators of centriole replication
- DNA repair and recombination proteins > Eukaryotic type > DSBR (double strand breaks repair) > HR (homologous recombination) > BRCA1-core complex
- DNA repair and recombination proteins > Eukaryotic type > DSBR (double strand breaks repair) > HR (homologous recombination) > BRCA1-A complex
- DNA repair and recombination proteins > Eukaryotic type > DSBR (double strand breaks repair) > HR (homologous recombination) > BRCA1-B complex
- DNA repair and recombination proteins > Eukaryotic type > DSBR (double strand breaks repair) > HR (homologous recombination) > BRCA1-C complex
- DNA repair and recombination proteins > Eukaryotic type > DSBR (double strand breaks repair) > HR (homologous recombination) > BRCA complex
- DNA repair and recombination proteins > Eukaryotic type > DSBR (double strand breaks repair) > FA (Fanconi anemia) pathway > Downstream FA components

Genes in model organisms:
- Homo sapiens (human): BRCA1
- Mus musculus (house mouse): Brca1
- Rattus norvegicus (rat): Brca1

References:
- Smith TM et al. Complete genomic sequence and analysis of 117 kb of human DNA containing the gene BRCA1. Genome Res 6:1029-49 (1996) PMID:8938427
- Morris JR and Solomon E. BRCA1 : BARD1 induces the formation of conjugated ubiquitin structures, dependent on K6 of ubiquitin, in cells during DNA replication and repair. Hum Mol Genet 13:807-17 (2004) doi:10.1093/hmg/ddh095
